MNXR188798: 3R 3 Hydroxyacyl CoANADP oxidoreductase

Reaction: 3-oxodecanoyl-CoA + NADPH = (R)-Hydroxydecanoyl-CoA + NADP(+)
Not balanced or not checked.
Compounds:
- 3-oxodecanoyl-CoA (MNXM1104685; chebi:62548), C31H48N7O18P3S, charge -4, SMILES CCCCCCCC(=O)CC(=O)SCCNC(=O)CCNC(=O)[C@H](O)C(C)(C)COP(=O)([O-])OP(=O)([O-])OC[C@H]1O[C@@H](N2C=NC3=C2N=CN=C3N)[C@H](O)[C@@H]1OP(=O)([O-])[O-]
- NADPH (MNXM738702; chebi:57783), C21H26N7O17P3, charge -4, SMILES NC(=O)C1=CN([C@@H]2O[C@H](COP(=O)([O-])OP(=O)([O-])OC[C@H]3O[C@@H](N4C=NC5=C4N=CN=C5N)[C@H](OP(=O)([O-])[O-])[C@@H]3O)[C@@H](O)[C@H]2O)C=CC1
- (R)-Hydroxydecanoyl-CoA (MNXM4928; biggM:R_3hdcoa)
- NADP(+) (MNXM5; chebi:58349), C21H25N7O17P3, charge -3, SMILES NC(=O)C1=CC=C[N+]([C@@H]2O[C@H](COP(=O)([O-])OP(=O)([O-])OC[C@H]3O[C@@H](N4C=NC5=C4N=CN=C5N)[C@H](OP(=O)([O-])[O-])[C@@H]3O)[C@@H](O)[C@H]2O)=C1
EC numbers: 1.1.1.36 (acetoacetyl-CoA reductase)

The same reaction in each source database:
- BiGG RHACOAR100 (3R 3 Hydroxyacyl CoANADP oxidoreductase): Nicotinamide adenine dinucleotide phosphate + (R)-Hydroxydecanoyl-CoA = 3-Oxodecanoyl-CoA + H+ + Nicotinamide adenine dinucleotide phosphate - reduced
- ModelSEED rxn12767 ((3R)-3-Hydroxyacyl-CoA:NADP+ oxidoreductase; RHACOAR100): NADPH + H+ + 3-Oxodecanoyl-CoA = NADP + (R)-Hydroxydecanoyl-CoA
